WDR5: innate immunity interactions
Curated in InnateDB. Organism: Homo sapiens.

- APP interacts with WDR5 (physical association). protein array, PMID 21832049
- BMI1 interacts with WDR5 (physical association). coimmunoprecipitation, epithelial cell, prostate gland, PMID 24457600; affinity chromatography technology, PMID 24457600
- CREB1 interacts with WDR5 (physical association; WDR5 dna). chromatin immunoprecipitation array, lymphocyte, chronic myeloid leukemia cell line, PMID 18160048
- IKBKG interacts with WDR5 (physical association). protein array, PMID 20098747
- LYL1 interacts with WDR5 (physical association; WDR5 dna). chromatin immunoprecipitation array, lymphocyte, chronic myeloid leukemia cell line, PMID 18160048
- MAVS interacts with WDR5 (physical association). coimmunoprecipitation, epithelial cell, embryonic kidney cell line, PMID 20080758; affinity chromatography technology, PMID 20080758; anti bait coimmunoprecipitation, PMID 20080758
- WDR5 interacts with TRAF3 (physical association). coimmunoprecipitation, epithelial cell, embryonic kidney cell line, PMID 20080758; affinity chromatography technology, PMID 20080758; anti tag coimmunoprecipitation, PMID 20080758
- WDR5 interacts with TRAF6 (physical association). coimmunoprecipitation, epithelial cell, embryonic kidney cell line, PMID 20080758; affinity chromatography technology, PMID 20080758; anti bait coimmunoprecipitation, PMID 20080758